Relations of Homo sapiens PPIL2 in HumanCyc, through Pathway Commons
The pairs below are inferred automatically from reactions and complexes. Any citations are for those, not for the pair itself.

PPIL2 controls consumption of peptidylproline (omega=180).
PPIL2 controls production of peptidylproline (omega=0).